# D-erythrose 4-phosphate(2-)
Type: small molecule
Organism: Homo sapiens
Identifier: CHEBI:16897

Curated causal relations that act on it:
- TALDO1 (Transaldolase) up-regulates the quantity of D-erythrose 4-phosphate(2-) (small molecule) by chemical modification.
  Evidence (PMID 19401148; Homo sapiens): Transaldolase (TAL, sedoheptulose 7-phosphate: d-glyceraldehyde 3-phosphate dihydroxyacetone transferase; EC number 2.2.1.2) is a cofactor-less enzyme of the pentose phosphate pathway (PPP) (Fig. 1A and B). It catalyzes the reversible transfer of a three carbon unit ("dihydroxyacetone") between various sugar phosphates (from 3 to 8 carbon atoms in length). Physiological donor compounds are ketose sugar phosphates as fructose 6-phosphate or sedoheptulose 7-phosphate. Acceptor compounds are aldose sugar phosphates as glyceraldehyde 3-phosphate and erythrose 4-phosphate.
- D-glyceraldehyde 3-phosphate(2-) (small molecule) up-regulates the quantity of D-erythrose 4-phosphate(2-) (small molecule) as its precursor.
  Evidence (PMID 19401148; Homo sapiens): Transaldolase (TAL, sedoheptulose 7-phosphate: d-glyceraldehyde 3-phosphate dihydroxyacetone transferase; EC number 2.2.1.2) is a cofactor-less enzyme of the pentose phosphate pathway (PPP) (Fig. 1A and B). It catalyzes the reversible transfer of a three carbon unit ("dihydroxyacetone") between various sugar phosphates (from 3 to 8 carbon atoms in length). Physiological donor compounds are ketose sugar phosphates as fructose 6-phosphate or sedoheptulose 7-phosphate. Acceptor compounds are aldose sugar phosphates as glyceraldehyde 3-phosphate and erythrose 4-phosphate.
- sedoheptulose 7-phosphate (small molecule) up-regulates the quantity of D-erythrose 4-phosphate(2-) (small molecule) as its precursor.
  Evidence (PMID 19401148; Homo sapiens): Transaldolase (TAL, sedoheptulose 7-phosphate: d-glyceraldehyde 3-phosphate dihydroxyacetone transferase; EC number 2.2.1.2) is a cofactor-less enzyme of the pentose phosphate pathway (PPP) (Fig. 1A and B). It catalyzes the reversible transfer of a three carbon unit ("dihydroxyacetone") between various sugar phosphates (from 3 to 8 carbon atoms in length). Physiological donor compounds are ketose sugar phosphates as fructose 6-phosphate or sedoheptulose 7-phosphate. Acceptor compounds are aldose sugar phosphates as glyceraldehyde 3-phosphate and erythrose 4-phosphate.